Relations of Homo sapiens CYP26B1 in Recon X, through Pathway Commons
These relations were computed from reaction records, so a cited paper may support only one of the underlying steps.

CYP26B1 catalyses a step that precedes the step catalysed by UGT1A1 [PMID 8295481, 10823918, 12091498]; UGT1A10 [PMID 8295481, 10823918, 12091498]; UGT1A4 [PMID 8295481, 10823918, 12091498]; UGT1A5 [PMID 8295481, 10823918, 12091498]; UGT2B10 [PMID 8295481, 10823918, 12091498]; UGT2B11 [PMID 8295481, 10823918, 12091498]; UGT2B15 [PMID 8295481, 10823918, 12091498]; UGT2B17 [PMID 8295481, 10823918, 12091498]; UGT2B28 [PMID 8295481, 10823918, 12091498]; UGT2B4 [PMID 8295481, 10823918, 12091498]; UGT2B7 [PMID 8295481, 10823918, 12091498].
CYP26B1 controls consumption of 9-cis-retinoate [PMID 10823918, 12091498]; all-trans-retinoate [PMID 10823918, 12091498]; isotretinoin [PMID 10823918, 12091498]; retinol [PMID 9581846].
CYP26B1 controls production of 4-Oxo-13-cis-retinoate [PMID 10823918, 12091498]; all-trans-18-hydroxyretinoate [PMID 10823918, 12091498].